Polypeptide chain elongation in Psychromonas ingrahamii (strain DSM 17664 / CCUG 51855 / 37)

Class: Protein biosynthesis

Member: Elongation factor protein EfpL, gene efpL (Ping_1470), UniProt A1SUX2
  Location: Cytoplasm
  Function: Involved in peptide bond synthesis. Alleviates ribosome stalling at di-proline-containing sequences; in rare cases stalled nascent peptides lacking di-Pro can also be rescued.
  Evidence for the pathway: by sequence model
